# β-alanine
Type: metabolite

Targets:
- Glycine Receptor (All subtypes) (agonist, partial agonist; pEC50 4.3; human; PMID 9009272)
- MRGPRD [Mrgprd] (agonist; pEC50 4.4; mouse; PMID 15037633)
- MRGPRD [Mrgprd] (agonist; pEC50 4.8; rat; PMID 15037633)
- MRGPRD [MRGPRD] (agonist, full agonist; pEC50 4.8; human; PMID 15037633, 23396314)